A KEGG ortholog group

Reactions catalysed:
Biliverdin + 4 Reduced ferredoxin <=> (3Z)-Phycocyanobilin + 4 Oxidized ferredoxin (R05817)

Pathways:
Porphyrin metabolism (map00860)
Biosynthesis of secondary metabolites (map01110)

Functional classification:
Enzymes > 1. Oxidoreductases > 1.3  Acting on the CH-CH group of donors > 1.3.7  With an iron-sulfur protein as acceptor > 1.3.7.5  this ortholog

This ortholog is phycocyanobilin:ferredoxin oxidoreductase.
KEGG ortholog K05371
Symbol: pcyA
EC: 1.3.7.5

Genes in model organisms:
Synechocystis sp. PCC 6803: slr0116

Cross-references:
GO: 0050620

References:
Frankenberg N et al. Functional genomic analysis of the HY2 family of ferredoxin-dependent bilin reductases from oxygenic photosynthetic organisms. Plant Cell 13:965-78 (2001) doi:10.1105/tpc.13.4.965
